Pathway figure: Serine Biosynthesis with One Carbon Catabolism and the Glycine Cleavage System Represents a Novel Pathway for ATP Generation
Paper: Serine Biosynthesis with One Carbon Catabolism and the Glycine Cleavage System Represents a Novel Pathway for ATP Generation. Alexei Vazquez, et al. PLoS One. 2011;6(11):e25881. PMC3206798, F2

Caption: Schematic representation of the flux of selected metabolic reactions and pathways at different proliferation rates, in cells utilizing glycolysis with net zero ATP production. The individual panels show the rate of the indicated reactions (vertical axis, in units of mM/min = mmol/min/L) as a function of the proliferation rate (horizontal axis, in units of 1/day). The gray shadow background contains reactions taking place in the mitochondria. Note, that the predicted metabolic switch is lost if the molecular crowding constraint is removed from the model (see ). Abbreviations: metabolite import/export (Ex metabolite: glc = glucose, gln = glutamine, Ala-L = L-alanine, phe-L = L-phenylalanine, ile-L = isoleucine, lys-L = L-lysine, val-L = L-valine, lac-L = L-lactate), phosphoglycerate kinase (PGK), pyruvate kinase (PK), phosphoglycerate dehydrogenase (PGCD), L-alanine transaminase (ALATA-L), malic enzyme (ME), malate dehydrogenase (MDH), pyruvate carboxylase (PC), pyruvate dehydrogenase (PDH), citrate synthase (CS), α-ketoglutarate dehydrogenase (AKGD).
